Pathway figure: RSV could prevent oxidative stress involved in the development and progression of ocular diseases such as age-related macular degeneration (AMD)
Paper: New Highlights of Resveratrol: A Review of Properties against Ocular Diseases. Dominique Delmas, et al. Int J Mol Sci. 2021 Feb;22(3):1295. PMC7865717, F3
Automatic matches of the figure's words to Homo sapiens gene names (unchecked): RPE, VEGFA, FRK

Caption: RSV could prevent oxidative stress involved in the development and progression of ocular diseases such as age-related macular degeneration (AMD). Various environmental factors produce free radicals, leading to oxidative stress in ocular tissues and consequently provoking the initiation of diseases such as AMD. On the one hand, RSV is able to scavenge free radicals (O2−) and activate superoxide dismutase (SOD) or glutathione reductase (GR), while on the other, it inhibits inflammation through the reduction of various pro-inflammatory cytokines and blocks the signaling pathway induced by vascular endothelial growth factor-A (VEGF-A) to promote neoangiogenesis.
